Aflatoxins
Homo sapiens, Comparative Toxicogenomics Database, MeSH D000348

Aflatoxins results in decreased expression of mRNA:
- CDH13, ETV4, HELZ2, ISG15, OAS1, OAS3, PAGE1, RIGI, SERPINE2, TRAPPC3L, UBE2L6 (PMID 34561900)

Aflatoxins results in increased expression of mRNA:
- AVPI1, CLMP, IL20RB, KRT7, PLEKHG4B, PSCA, RSAD2, SCIN (PMID 34561900)

Aflatoxins results in increased mutagenesis of gene:
- TP53 (PMID 16007211)

Interactions in context:
- EPHX1 gene polymorphism results in increased susceptibility to Aflatoxins (PMID 15734960)
- GSTM1 gene polymorphism results in increased susceptibility to Aflatoxins (PMID 15734960)
- XRCC1 gene polymorphism results in increased susceptibility to Aflatoxins (PMID 15734960)
